[3H]CPP
Type: synthetic organic

Targets:
1. GluN1 [GRIN1] (antagonist, selective; human)
2. GluN2A [GRIN2A] (antagonist, non-selective; human)
3. GluN2B [GRIN2B] (antagonist, non-selective; human)
4. GluN2C [GRIN2C] (antagonist, non-selective; human)
5. GluN2D [GRIN2D] (antagonist, non-selective; human)